Schematic representation of the putative arabidopsis RAM/MOR-like signalling cascade(s) identified in this work
Identification of the arabidopsis RAM/MOR signalling network: adding new regulatory players in plant stem cell maintenance and cell polarization. Monica Zermiani, et al. Ann Bot. 2015 Jul;116(1):69-89. PMC4479753, F10

Schematic representation of the putative arabidopsis RAM/MOR-like signalling cascade(s) identified in this work. On the basis of co-expression analyses the RAM/MOR-like pathway could be divided into two distinct signalling branches being active in at least two different developmental contexts: one including AtNDR2, AtNDR4, AtNDR5, AtMO25-1 and AtMO25-4, acting upstream of the Rho-like GTPase ROP1 and its regulators ROP-GEF8/9/11/12, and putatively involved in the regulation of polar growth of pollen tube. The same signalling module may be involved in parallel in the regulation of exocytosis and cell wall remodeling, during pollen tube growth. The second pathway, including AtSIK1, AtFRY, AtNDR2, AtNDR3, AtNDR4, AtNDR5, AtNDR6 and AtMO25-3, may be actively involved in the regulation of SAM maintenance and in floral transition, by influencing the CLV/WUS pathway, through chromatin remodelling and modulation of post-transcriptional gene silencing (PTGS). The identification of phosphorylation consensus motifs of NDR kinases on ROP-GEFs, on POL and on SYD proteins may suggest that the RAM/MOR pathway could represent, at least in part, a regulatory module operating upstream of these pathways.

Automatic matches of the figure's words to Homo sapiens gene names (unchecked): MAPK8IP3, TUBE1, AGO1
